ARPC2 (actin related protein 2/3 complex, subunit 2, 34kDa)
Signalling relations curated in SPIKE. Organism: Homo sapiens.

- Member of: ARP2/3 (complex)
- Interacts with: ACTR3B (Y2H) [PMID 17145710, 17353931]; TRAF6 (Y2H) [PMID 17145710, 17353931]; HLA-B (Y2H) [PMID 17145710, 17353931]; GRB2 (Y2H) [PMID 17145710]; ANGPTL4 (IP) [PMID 17353931]